Enzyme: urocanate hydratase
EC 4.2.1.49
Class: Lyases > Carbon-oxygen lyases > Hydro-lyases
Systematic name: 3-(5-oxo-4,5-dihydro-3H-imidazol-4-yl)propanoate hydro-lyase (urocanate-forming)
Also called: urocanase; 3-(5-oxo-4,5-dihydro-3H-imidazol-4-yl)propanoate hydro-lyase

## Reaction
* 3-(5-oxo-4,5-dihydro-3H-imidazol-4-yl)propanoate = urocanate + H2O

## Reactions in KEGG
* 4-Imidazolone-5-propanoate <=> Urocanate + H2O (R02914)

## Substrates
* 3-(5-oxo-4,5-dihydro-3H-imidazol-4-yl)propanoate

## Products
* urocanate; H2O

## Pathways
* Histidine metabolism (map00340)
* Metabolic pathways (map01100)

## Comment
* Contains tightly bound NAD+.

## Orthologs
* urocanate hydratase (hutU, UROC1, K01712): human UROC1

## History
* EC 4.2.1.49 created 1972, modified 2001

## References
* Retey J. The urocanase story: a novel role of NAD+ as electrophile. Arch Biochem Biophys 314:1-16 (1994) PMID:7944380
* Hassall H and Greenberg DM. Urocanase (beef liver). Methods Enzymol 17B:84-88 (1971)
* Kaminskas E et al. Urocanase and N-formimino-L-glutamate formiminohydrolase of Bacillus subtilis, two enzymes of the histidine degradation pathway. J Biol Chem 245:3536-44 (1970) PMID:4990470
* Swaine D. The effect of substrate analogues on the activity of cat liver urocanase. Biochim Biophys Acta 178:609-18 (1969) PMID:5784906
